MNXR145694: Magnesium-protoporphyrin IX chelatase

Reaction: Protoporphyrin + ATP + Mg(2+) + H2O = 3 H(+) + ADP + Mg-protoporphyrin IX + phosphate
Mass and charge balanced.
Compounds:
- Protoporphyrin (MNXM1364477; seedM:cpd01476), C34H32N4O4, charge -2, SMILES C=CC1=C2/C=C3NC(=C\C4=N/C(=C\C5=N/C(=C\C(=C1C)N2)C(C)=C5CCC(=O)[O-])C(CCC(=O)[O-])=C4C)\C(C=C)=C\3C
- ATP (MNXM3; chebi:30616), C10H12N5O13P3, charge -4, SMILES NC1=NC=NC2=C1N=CN2[C@@H]1O[C@H](COP(=O)([O-])OP(=O)([O-])OP(=O)([O-])[O-])[C@@H](O)[C@H]1O
- Mg(2+) (MNXM653; chebi:18420), Mg, charge 2, SMILES [Mg+2]
- H2O (WATER; mnx:WATER), H2O, charge 0, SMILES [H]O[H]
- H(+) (MNXM1; mnx:PROTON), H, charge 1, SMILES [H+]
- ADP (MNXM40333; chebi:456216), C10H12N5O10P2, charge -3, SMILES NC1=NC=NC2=C1N=CN2[C@@H]1O[C@H](COP(=O)([O-])OP(=O)([O-])[O-])[C@@H](O)[C@H]1O
- Mg-protoporphyrin IX (MNXM732749; seedM:cpd02216), C34H30MgN4O4, charge -2, SMILES C=CC1=C(C)C2=N/C1=C\C1=C(C)C(CCC(=O)[O-])=C3/C=C4\N=C(/C=C5/C(C)=C(C=C)/C(=C/2)N5[Mg]N13)C(C)=C4CCC(=O)[O-]
- phosphate (MNXM9; chebi:43474), HO4P, charge -2, SMILES [H]OP(=O)([O-])[O-]
EC numbers: 6.6.1.1 (magnesium chelatase)

The same reaction in each source database:
- ModelSEED rxn02733 (Magnesium-protoporphyrin IX chelatase; Mg-chelatase; Mg-protoporphyrin IX magnesio-lyase; Mg-protoporphyrin IX magnesium-lyase; R03877; magnesium chelatase; magnesium-chelatase; magnesium-protoporphyrin IX chelatase; magnesium-protoporphyrin chelatase; protoporphyrin IX Mg-chelatase; protoporphyrin IX magnesium-chelatase): H2O + ATP + Mg + Protoporphyrin = ADP + Phosphate + 3 H+ + Mg-protoporphyrin IX
- ModelSEED rxn26518 (Mg-protoporphyrin IX magnesio-lyase; Magnesium-protoporphyrin IX chelatase; Mg-chelatase; Mg-protoporphyrin IX magnesium-lyase; RXN1F-20.d; magnesium chelatase; magnesium-chelatase; magnesium-protoporphyrin IX chelatase; magnesium-protoporphyrin chelatase; protoporphyrin IX Mg-chelatase; protoporphyrin IX magnesium-chelatase): H2O + ATP + Mg + Protoporphyrin = ADP + Phosphate + 3 H+ + Mg-protoporphyrin IX
- ModelSEED rxn38537 (RXN1F-20.e; Magnesium-protoporphyrin IX chelatase; Mg-chelatase; Mg-protoporphyrin IX magnesio-lyase; Mg-protoporphyrin IX magnesium-lyase; magnesium chelatase; magnesium-chelatase; magnesium-protoporphyrin IX chelatase; magnesium-protoporphyrin chelatase; protoporphyrin IX Mg-chelatase; protoporphyrin IX magnesium-chelatase): H2O + ATP + Mg + Protoporphyrin = ADP + Phosphate + 3 H+ + Mg-protoporphyrin IX
- ModelSEED rxn38538 (RXN1F-20.m; Magnesium-protoporphyrin IX chelatase; Mg-chelatase; Mg-protoporphyrin IX magnesio-lyase; Mg-protoporphyrin IX magnesium-lyase; magnesium chelatase; magnesium-chelatase; magnesium-protoporphyrin IX chelatase; magnesium-protoporphyrin chelatase; protoporphyrin IX Mg-chelatase; protoporphyrin IX magnesium-chelatase): H2O + ATP + Mg + Protoporphyrin = ADP + Phosphate + 3 H+ + Mg-protoporphyrin IX
- ModelSEED rxn38539 (RXN1F-20.n; Magnesium-protoporphyrin IX chelatase; Mg-chelatase; Mg-protoporphyrin IX magnesio-lyase; Mg-protoporphyrin IX magnesium-lyase; magnesium chelatase; magnesium-chelatase; magnesium-protoporphyrin IX chelatase; magnesium-protoporphyrin chelatase; protoporphyrin IX Mg-chelatase; protoporphyrin IX magnesium-chelatase): H2O + ATP + Mg + Protoporphyrin = ADP + Phosphate + 3 H+ + Mg-protoporphyrin IX
